Organism: Rhodospirillales
Source: RegPrecise 3
Regulator type: Transcription factor
Regulation mode: activator (repressor)
Genomes: Gluconacetobacter diazotrophicus PAl 5 (7 genes); Azospirillum sp. B510 (13 genes); Rhodospirillum rubrum ATCC 11170 (12 genes); Magnetospirillum magnetotacticum MS-1 (16 genes); Magnetospirillum magneticum AMB-1 (17 genes); Granulibacter bethesdensis CGDNIH1 (7 genes); Rhodospirillum centenum SW (9 genes); Acetobacter pasteurianus IFO 3283-01 (5 genes)
Most common sites: CGCTCAAGATTCGTGCG, TGCATAATAAATACGCA, AGCCCATAAATCAGGCA, TGCTTAAATCCTGGGCA, TGCTGAAGGTTTGTGCA, TGCACAAATATTGTTCA

Regulated gene orthologs, most conserved first:
- nifR3 (Nitrogen assimilation transcriptional regulator NtrX, Fis family): 7 of 8 genomes (Gdia_0487, Rru_A1676, Magn03007966, amb2365, GbCGDNIH1_1228, RC1_0127, APA01_17530)
- ntrB (Nitrogen regulation protein NR(II) (EC 2.7.3.-)): 7 of 8 genomes (Gdia_0486, Rru_A1677, Magn03007967, amb2366, GbCGDNIH1_1227, RC1_0128, APA01_17520)
- ntrC (Nitrogen regulation protein NR(I), Fis family): 7 of 8 genomes (Gdia_0485, Rru_A1678, Magn03007968, amb2367, GbCGDNIH1_1226, RC1_0129, APA01_17510)
- ntrY (Nitrogen regulation protein NtrY, sensor kinase (EC 2.7.3.-)): 7 of 8 genomes (Gdia_0484, Rru_A1679, Magn03007969, amb2368, GbCGDNIH1_1225, RC1_0130, APA01_17500)
- glnK (Nitrogen regulatory protein P-II): 6 of 8 genomes (Gdia_0597, AZL_d00720, Magn03010461, amb0013, GbCGDNIH1_2136, RC1_2783)
- amtB (Ammonium transporter): 6 of 8 genomes (Gdia_0598, AZL_003060, Rru_A1129, amb0014, GbCGDNIH1_2135, RC1_2743)
- ntrX (Nitrogen assimilation transcriptional regulator NtrX, Fis family): 6 of 8 genomes (Gdia_0483, Rru_A1680, amb2369, GbCGDNIH1_1224, RC1_0131, APA01_17490)
- glnB (Nitrogen regulatory protein P-II): 5 of 8 genomes (AZL_019210, Rru_A2085, Magn03006007, amb0695, RC1_1257)
- glnA (Glutamine synthetase type I (EC 6.3.1.2)): 5 of 8 genomes (AZL_019220, Rru_A2086, Magn03011148, amb0696, RC1_1258)
- amtB2 (Ammonium transporter): 3 of 8 genomes (AZL_022880, Magn03007796, amb1969)
- potA (Putrescine ABC transporter, ATP-binding component (TC_3.A.1.11.1)): 2 of 8 genomes (AZL_c00210, Rru_A2048)
- potD (Putrescine ABC transporter, substrate-binding component (TC_3.A.1.11.1)): 2 of 8 genomes (AZL_c00220, Rru_A2047)
- potB (Putrescine ABC transporter, transmembrane component 1 (TC_3.A.1.11.1)): 2 of 8 genomes (AZL_c00230, Rru_A2046)
- potC (Putrescine ABC transporter, transmembrane component 2 (TC_3.A.1.11.1)): 2 of 8 genomes (AZL_c00240, Rru_A2045)
- nrtA (Nitrate ABC transporter, substrate-binding component): 2 of 8 genomes (AZL_e03510, amb0537)
- nrtB (Nitrate ABC transporter, permease component): 2 of 8 genomes (AZL_e03520, amb0536)
- nrtC (Nitrate ABC transporter, ATP-binding component): 2 of 8 genomes (AZL_e03530, amb0535)
- nrtA2 (Nitrate ABC transporter, substrate-binding component): 2 of 8 genomes (Magn03011015, amb0534)
- nasD (Nitrite reductase, large subunit (EC 1.7.1.4)): 2 of 8 genomes (Magn03011014, amb0533)
- nasE (Nitrite reductase, small subunit (EC 1.7.1.4)): 2 of 8 genomes (Magn03011013, amb0532)
- nasA (Assimilatory nitrate reductase large subunit (EC:1.7.99.4)): 2 of 8 genomes (Magn03011012, amb0531)
- nrtA3 (Nitrate ABC transporter, substrate-binding component): 1 of 8 genomes (Magn03011018)
- nrtB3 (Nitrate ABC transporter, permease component): 1 of 8 genomes (Magn03011017)
- nrtC3 (Nitrate ABC transporter, ATP-binding component): 1 of 8 genomes (Magn03011016)

Regulog: NtrC - Rhodospirillales
Biological process: Nitrogen assimilation
Effector: Phosphorylated NtrB, signal histidine kinase
Regulator family: Fis
